Organism: Shigella flexneri

Sub-pathway: (R)-pantoate from 3-methyl-2-oxobutanoate
Step 1 of 2: 3-methyl-2-oxobutanoate hydroxymethyltransferase, gene panB (SF0131), UniProt Q83ME5, EC 2.1.2.11
  (6R)-5,10-methylene-5,6,7,8-tetrahydrofolate + 3-methyl-2-oxobutanoate + H2O = 2-dehydropantoate + (6S)-5,6,7,8-tetrahydrofolate [RHEA:11824]
  Cofactors: Mg(2+)
  Location: Cytoplasm
  Evidence for the pathway: by sequence model
Step 2 of 2: 2-dehydropantoate 2-reductase, gene panE (SF0362), UniProt P0A9J5, EC 1.1.1.169
  (R)-pantoate + NADP(+) = 2-dehydropantoate + NADPH + H(+) [RHEA:16233]
  Location: Cytoplasm
  Function: Catalyzes the NADPH-dependent reduction of ketopantoate into pantoic acid.
  Evidence for the pathway: by similarity

Sub-pathway: beta-alanine from L-aspartate
Step 1 of 1: Aspartate 1-decarboxylase, gene panD (SF0128), UniProt P0A793, EC 4.1.1.11
  L-aspartate + H(+) = beta-alanine + CO2 [RHEA:19497]
  Cofactors: pyruvate
  Location: Cytoplasm
  Evidence for the pathway: by sequence model

Sub-pathway: (R)-pantothenate from (R)-pantoate and beta-alanine
Step 1 of 1: Pantothenate synthetase, gene panC (SF0130), UniProt Q83SM0, EC 6.3.2.1
  (R)-pantoate + beta-alanine + ATP = (R)-pantothenate + AMP + diphosphate + H(+) [RHEA:10912]
  Location: Cytoplasm
  Function: Catalyzes the condensation of pantoate with beta-alanine in an ATP-dependent reaction via a pantoyl-adenylate intermediate.
  Evidence for the pathway: by sequence model

Pathway: (R)-pantothenate biosynthesis (cofactor biosynthesis) in Shigella flexneri.
